EML4 (echinoderm microtubule associated protein like 4)
Signalling relations curated in SPIKE. Organism: Homo sapiens.

Interacts with: ARIH2 (IP) [PMID 16169070]; NEK6 (Y2H) [PMID 17145710, 17353931]; ARL4D (IP) [PMID 16169070]